MNXR206228: reaction in the MetaNetX namespace

Reaction: 1-Eicosadienoylglycerophosphocholine (Delta 11,14) (MNXM1560702) + R total 2 position (MNXM1563867) = Phosphatidylcholine (MNXM1564056) + H2O (WATER)
Not balanced or not checked.
Compounds:
- 1-Eicosadienoylglycerophosphocholine (Delta 11,14) (MNXM1560702; vmhM:pcholeic_hs), C28H55NO7P, charge 1, SMILES CCCCCC=CCC=CCCCCCCCCCC(=O)OCC(O)COP(=O)(O)OCC[N+](C)(C)C
- R total 2 position (MNXM1563867; vmhM:Rtotal2), CO2*, charge -1, SMILES [*]C(=O)[O-]
- Phosphatidylcholine (MNXM1564056; vmhM:pchol_hs), C10H18NO8P*2, charge 0, SMILES [*]C(=O)OCC(COP(=O)([O-])OCC[N+](C)(C)C)OC([*])=O
- H2O (WATER; mnx:WATER), H2O, charge 0, SMILES [H]O[H]

The same reaction in each source database:
- VMH PCHOLDEIC_HSPLA2: Water + Phosphatidylcholine => h + R total 2 position + 1-Eicosadienoylglycerophosphocholine (Delta 11,14)
